Candidate Homo sapiens genes, from OCR of the figure and alias matching: MAF, CTNNB1, SFRP1, WIF1, APC, DKK1
Candidate Mus musculus genes, from OCR of the figure and alias matching: Maf, Ctnnb1, Sfrp1, Wif1, Apc, Dkk1

Caption: Potential therapeutic targets in the Wnt/β-catenin signaling. Numerous small molecules inhibit Wnt/β-catenin signaling at different steps of the pathway. Porcupine inhibitors prevent Wnt ligands secretion. Receptor or co-receptor inhibitors prevent the receptor actions of Wnt ligands. Inhibitors of GSK3β, axin, DVL, and CK1 interfere with Wnt/β-catenin downstream signaling. Inhibitors of TCF/LEF suppress Wnt/β-catenin-dependent gene transcription. Several natural products alleviate renal fibrosis by regulating the Wnt/β-catenin signaling pathway.
Paper: Targeting the Wnt/β-Catenin Signaling Pathway as a Potential Therapeutic Strategy in Renal Tubulointerstitial Fibrosis. Shan-Shan Li, et al. Front Pharmacol. 2021;12:719880. PMC8415231, F2
Pathway figure: Targeting the Wnt/Beta-Catenin Signaling Pathway as a Potential Therapeutic Strategy in Renal Tubulointerstitial Fibrosis
